Transforming growth factor beta-1 proprotein (gene TGFB1, UniProt P54831, HMDBP14468)

Organism: Canis lupus familiaris
Specific function: Transforming growth factor beta-1 proprotein: Precursor of the Latency-associated peptide (LAP) and Transforming growth factor beta-1 (TGF-beta-1) chains, which constitute the regulatory and active subunit of TGF-beta-1, respectively.Required to maintain the Transforming growth factor beta-1 (TGF-beta-1) chain in a latent state during storage in extracellular matrix. Associates non-covalently with TGF-beta-1 and regulates its activation via interaction with 'milieu molecules', such as LTBP1, LRRC32/GARP and LRRC33/NRROS, that control activation of TGF-beta-1. Interaction with LRRC33/NRROS regulates activation of TGF-beta-1 in macrophages and microglia. Interaction with LRRC32/GARP controls activation of TGF-beta-1 on the surface of activated regulatory T-cells (Tregs). Interaction with integrins (ITGAV:ITGB6 or ITGAV:ITGB8) results in distortion of the Latency-associated peptide chain and subsequent release of the active TGF-beta-1.Multifunctional protein that regulates the growth and differentiation of various cell types and is involved in various processes, such as normal development, immune function, microglia function and responses to neurodegeneration (By similarity). Activation into mature form follows different steps: following cleavage of the proprotein in the Golgi apparatus, Latency-associated peptide (LAP) and Transforming growth factor beta-1 (TGF-beta-1) chains remain non-covalently linked rendering TGF-beta-1 inactive during storage in extracellular matrix. At the same time, LAP chain interacts with 'milieu molecules', such as LTBP1, LRRC32/GARP and LRRC33/NRROS that control activation of TGF-beta-1 and maintain it in a latent state during storage in extracellular milieus. TGF-beta-1 is released from LAP by integrins (ITGAV:ITGB6 or ITGAV:ITGB8): integrin-binding to LAP stabilizes an alternative conformation of the LAP bowtie tail and results in distortion of the LAP chain and subsequent release of the active TGF-beta-1. Once activated following release of LAP, TGF-beta-1 acts by binding to TGF-beta receptors (TGFBR1 and TGFBR2), which transduce signal (By similarity). While expressed by many cells types, TGF-beta-1 only has a very localized range of action within cell environment thanks to fine regulation of its activation by Latency-associated peptide chain (LAP) and 'milieu molecules'. Plays an important role in bone remodeling: acts as a potent stimulator of osteoblastic bone formation, causing chemotaxis, proliferation and differentiation in committed osteoblasts. Can promote either T-helper 17 cells (Th17) or regulatory T-cells (Treg) lineage differentiation in a concentration-dependent manner. At high concentrations, leads to FOXP3-mediated suppression of RORC and down-regulation of IL-17 expression, favoring Treg cell development. At low concentrations in concert with IL-6 and IL-21, leads to expression of the IL-17 and IL-23 receptors, favoring differentiation to Th17 cells (By similarity). Stimulates sustained production of collagen through the activation of CREB3L1 by regulated intramembrane proteolysis (RIP). Mediates SMAD2/3 activation by inducing its phosphorylation and subsequent translocation to the nucleus. Can induce epithelial-to-mesenchymal transition (EMT) and cell migration in various cell types (By similarity).
Domains: TGF_beta (PF00019), TGFb_propeptide (PF00688)

Associated metabolites:
TGF-beta

Pathways:
AGE-RAGE signaling pathway in diabetic complications (map04933); Amoebiasis (map05146); Cell cycle (map04110); Cellular senescence (map04218); Chagas disease (map05142); Chronic myeloid leukemia (map05220); Colorectal cancer (map05210); Cytokine-cytokine receptor interaction (map04060); Diabetic cardiomyopathy (map05415); Dilated cardiomyopathy (map05414); FoxO signaling pathway (map04068); Gastric cancer (map05226); Hepatitis B (map05161); Hepatocellular carcinoma (map05225); Hippo signaling pathway (map04390); Human T-cell leukemia virus 1 infection (map05166); Hypertrophic cardiomyopathy (map05410); Inflammatory bowel disease (map05321); Intestinal immune network for IgA production (map04672); Leishmaniasis (map05140); Malaria (map05144); MAPK signaling pathway (map04010); Non-alcoholic fatty liver disease (map04932); Osteoclast differentiation (map04380); Pancreatic cancer (map05212); Proteoglycans in cancer (map05205); Relaxin signaling pathway (map04926); Renal cell carcinoma (map05211); Rheumatoid arthritis (map05323); TGF-beta signaling pathway (map04350); Th17 cell differentiation (map04659); Toxoplasmosis (map05145); Tuberculosis (map05152)

Gene Ontology:
Biological process: regulation of cell proliferation; positive regulation of cell proliferation; positive regulation of protein secretion; response to wounding; response to cholesterol; phosphate-containing compound metabolic process; epidermal growth factor receptor signaling pathway; inflammatory response; positive regulation of protein kinase B signaling cascade; negative regulation of cell proliferation; positive regulation of gene expression; response to estradiol stimulus; ATP biosynthetic process; negative regulation of transcription, DNA-dependent; positive regulation of transcription, DNA-dependent; negative regulation of cell growth; cellular response to transforming growth factor beta stimulus; positive regulation of protein dephosphorylation; hyaluronan catabolic process; positive regulation of cell division; response to progesterone stimulus; cell cycle arrest; positive regulation of ERK1 and ERK2 cascade; positive regulation of peptidyl-threonine phosphorylation; positive regulation of transcription from RNA polymerase II promoter; transforming growth factor beta receptor signaling pathway; positive regulation of cell migration; negative regulation of fat cell differentiation; positive regulation of collagen biosynthetic process; positive regulation of protein phosphorylation; protein kinase B signaling cascade; cell migration; positive regulation of superoxide anion generation; negative regulation of cell cycle; positive regulation of protein import into nucleus; MAPK cascade; positive regulation of bone mineralization; epithelial to mesenchymal transition; negative regulation of protein phosphorylation; negative regulation of gene expression; positive regulation of peptidyl-serine phosphorylation; lipopolysaccharide-mediated signaling pathway; negative regulation of myoblast differentiation; cellular response to organic cyclic compound; positive regulation of cellular protein metabolic process; positive regulation of MAP kinase activity; chondrocyte differentiation; positive regulation of blood vessel endothelial cell migration; positive regulation of chemotaxis; negative regulation of epithelial cell proliferation; negative regulation of mitotic cell cycle; hematopoietic progenitor cell differentiation; protein export from nucleus; positive regulation of protein complex assembly; BMP signaling pathway; positive regulation of phosphatidylinositol 3-kinase activity; cell-cell junction organization; positive regulation of epithelial to mesenchymal transition; positive regulation of fibroblast migration; SMAD protein signal transduction; salivary gland morphogenesis; negative regulation of blood vessel endothelial cell migration; positive regulation of interleukin-17 production; ossification involved in bone remodeling; positive regulation of pathway-restricted SMAD protein phosphorylation; regulation of SMAD protein signal transduction; positive regulation of SMAD protein signal transduction; regulation of transforming growth factor beta receptor signaling pathway; SMAD protein complex assembly; negative regulation of macrophage cytokine production; common-partner SMAD protein phosphorylation; extracellular matrix assembly; extrinsic apoptotic signaling pathway; membrane protein intracellular domain proteolysis; negative regulation of cell-cell adhesion; negative regulation of hyaluronan biosynthetic process; negative regulation of skeletal muscle tissue development; pathway-restricted SMAD protein phosphorylation; positive regulation of isotype switching to IgA isotypes; positive regulation of microglia differentiation; positive regulation of NAD+ ADP-ribosyltransferase activity; positive regulation of transcription regulatory region DNA binding; receptor catabolic process
Cellular component: cytoplasm; nucleus; extracellular space; cell surface; blood microparticle
Molecular function: growth factor activity; antigen binding; cytokine activity; type I transforming growth factor beta receptor binding; type II transforming growth factor beta receptor binding; type III transforming growth factor beta receptor binding

References:
PMID 7721110